neutral cholesterol ester hydrolase 1
KEGG ortholog K14349
Symbol: NCEH1, AADACL1
EC: 3.1.1.-

Pathways:
* Cortisol synthesis and secretion (map04927)
* Cushing syndrome (map04934)
* Bile secretion (map04976)
* Cholesterol metabolism (map04979)

Functional classification:
* KEGG Orthology (KO) > Brite Hierarchies > Protein families: metabolism > Peptidases and inhibitors
* Peptidases and inhibitors > Serine peptidases > Family S9: prolyl oligopeptidase family

Genes in model organisms:
* Homo sapiens (human): NCEH1
* Mus musculus (house mouse): Nceh1
* Rattus norvegicus (rat): Nceh1
* Danio rerio (zebrafish): nceh1a, nceh1b.1, nceh1b.2

References:
* Zhao B et al. Human liver cholesteryl ester hydrolase: cloning, molecular characterization, and role in cellular cholesterol homeostasis. Physiol Genomics 23:304-10 (2005) doi:10.1152/physiolgenomics.00187.2005
